SDHC (Homo sapiens): relations recorded in Recon X
Pathway Commons derived these pairs by rule from the database's reactions. Any PMIDs belong to those reactions, and may not test the pair.

SDHC catalyses a step that follows the step catalysed by ACADL [PMID 1047780, 6945861, 8973539, 9469587, 9819701, 10407780 and 2 more]; ACADM [PMID 1047780, 6945861, 8973539, 9469587, 9819701, 10407780 and 1 more]; ACADSB [PMID 1047780, 6945861, 8973539, 9469587, 9819701, 10407780 and 1 more]; ACOX1 [PMID 1047780, 6945861, 8973539, 10407780, 11135616, 11356167]; ETFA [PMID 3170610, 6945861, 7601336]; ETFB [PMID 3170610, 6945861, 7601336]; FASN [PMID 4424886, 4441366, 5099217, 6945861, 8329439, 10585886 and 3 more]; FDFT1 [PMID 656447, 3190233, 6945861, 7616245, 7814412]; FH [PMID 6945861, 16774737, 17111171, 17111172]; LDHA [PMID 4066712, 6945861, 7814412]; LDHAL6B [PMID 4066712, 6945861, 7814412]; LDHB [PMID 4066712, 6945861, 7814412]; OXCT1 [PMID 6945861, 8682198, 8751852, 10964512, 11756565, 14249115 and 11 more]; OXCT2 [PMID 6945861, 8682198, 8751852, 10964512, 11756565, 14249115 and 11 more]; SLC25A10 [PMID 3587497, 4441366, 6945861, 14598172]; SLC6A12 [PMID 7646513, 10505788, 12719981]; SUCLA2 [PMID 6945861, 8682198, 9765290, 9765291, 10727444, 13181903 and 16 more]; SUCLG1 [PMID 6945861, 8682198, 9765290, 9765291, 10727444, 13181903 and 17 more]; SUCLG2 [PMID 6945861, 8682198, 9765290, 9765291, 10727444, 13181903 and 16 more]; UROD [PMID 4424886, 4441366, 5099217, 6945861, 8329439, 10585886 and 1 more].
SDHC catalyses a step that precedes the step catalysed by ABCD1 [PMID 6945861, 14598172]; ACAA2 [PMID 6945861, 20195903, 20490924]; ACAD10 [PMID 2565344, 3035565, 6945861, 7698750, 8276399, 12359132 and 2 more]; ACAD11 [PMID 2565344, 3035565, 6945861, 7698750, 8276399, 12359132 and 2 more]; ACAD8 [PMID 2565344, 3035565, 6945861, 7698750, 8276399, 11013134 and 3 more]; ACAD9 [PMID 2565344, 3035565, 6945861, 7698750, 8276399, 12359132 and 2 more]; ACADL [PMID 1047780, 6945861, 8973539, 9469587, 9819701, 10407780 and 2 more]; ACADM [PMID 1047780, 1730577, 1912723, 2565344, 3035565, 6945861 and 15 more]; ACADS [PMID 2565344, 3035565, 6945861, 7698750, 8276399, 12359132 and 4 more]; ACADSB [PMID 1047780, 2565344, 3035565, 6945861, 7698750, 8276399 and 9 more]; ACADVL [PMID 6945861, 9510849, 11427448, 11751554, 20195903, 20490924 and 1 more]; ACOX1 [PMID 1047780, 6945861, 8973539, 10407780, 11135616, 11356167]; BHMT [PMID 7646513, 9281325, 10505788]; BHMT2 [PMID 7646513, 9281325, 10505788]; CHDH [PMID 6945861, 15321791]; DMGDH [PMID 1123190, 6945861, 10767172]; ECHS1 [PMID 1730577, 1912723, 6945861, 7318031, 20195903, 20490924]; FASN [PMID 4424886, 4441366, 5099217, 6945861, 8329439, 10585886 and 3 more]; FDFT1 [PMID 656447, 3190233, 6945861, 7616245, 7814412]; FH [PMID 6945861, 8200987, 8682198, 14249115, 14946179, 15652751 and 15 more]; GCDH [PMID 6945861]; GPD2 [PMID 6945861, 8549872, 11385633]; HADH [PMID 6945861, 20195903, 20490924]; HADHB [PMID 6945861, 20195903, 20490924]; IVD [PMID 6945861, 9214289].
SDHC catalyses a step that precedes the step catalysed by LDHA [PMID 4066712, 6945861, 7814412]; LDHAL6B [PMID 4066712, 6945861, 7814412]; LDHB [PMID 4066712, 6945861, 7814412]; OXCT1 [PMID 6945861, 10964512, 11756565]; OXCT2 [PMID 6945861, 10964512, 11756565]; PIPOX [PMID 6945861, 10444331]; PRODH [PMID 6945861, 10192398]; SARDH [PMID 6945861, 10444331]; SLC25A10 [PMID 3587497, 4441366, 6945861, 14598172]; SLC6A12 [PMID 7646513, 10505788, 12719981]; SUCLA2 [PMID 6945861, 9765291]; SUCLG1 [PMID 6945861, 9765291]; SUCLG2 [PMID 6945861, 9765291]; UROD [PMID 4424886, 4441366, 5099217, 6945861, 8329439, 10585886 and 1 more].
SDHC controls consumption of FAD [PMID 6945861]; betaine aldehyde [PMID 7646513, 10505788]; fumarate(2-) [PMID 6945861]; glycine betaine [PMID 7646513, 10505788]; succinate(2-) [PMID 6945861, 8682198, 14249115, 14946179, 15652751, 15987702 and 8 more].
SDHC controls production of FAD [PMID 6945861]; betaine aldehyde [PMID 7646513, 10505788]; fumarate(2-) [PMID 6945861, 8682198, 14249115, 14946179, 15652751, 15987702 and 8 more]; glycine betaine [PMID 7646513, 10505788]; succinate(2-) [PMID 6945861].
SDHC is in a complex with SDHA [PMID 11803021, 14681455, 30030361]; SDHB [PMID 11803021, 14681455, 30030361]; SDHD [PMID 11803021, 14681455, 30030361].